Ezh2 (MGI:MGI:107940)
Organism: Mus musculus
Type: Gene Ontology causal activity model

Annotated activities:
- Ezh2 has RNA binding; input Hotair [physical interaction: PMID 21123648]
- Ezh2 has RNA binding; input Pinc; occurs in mammary gland epithelial cell [physical interaction: PMID 22911650]
- Ezh2 has RNA binding [direct assay: PMID 21936910]
- Ezh2 has RNA polymerase II cis-regulatory region sequence-specific DNA binding [direct assay: PMID 24137001]
- Ezh2 has RNA polymerase II core promoter sequence-specific DNA binding [mutant phenotype: PMID 16717091]
- Ezh2 has RNA polymerase II core promoter sequence-specific DNA binding; occurs in cerebral cortex [direct assay: PMID 20798045]
- Ezh2 has chromatin DNA binding [direct assay: PMID 18483221]
- Ezh2 has chromatin binding [direct assay: PMID 22056776]
- Ezh2 has chromatin binding; occurs in basal cell of epidermis [direct assay: PMID 25547114]
- Ezh2 has chromatin binding; input Myh7; occurs in heart; occurs in nucleus [direct assay: PMID 23046516]
- Ezh2 has histone methyltransferase activity [sequence orthology: GO_REF:0000008]
- Ezh2 acts causally upstream of or within G1 to G0 transition (occurs in basal cell of epidermis) [mutant phenotype: PMID 19303854]
- Ezh2 acts causally upstream of or within skeletal muscle satellite cell maintenance involved in skeletal muscle regeneration [mutant phenotype: PMID 21498568]
- Ezh2 acts causally upstream of or within hepatocyte homeostasis [genetic interaction: PMID 25477280]
- Ezh2 acts causally upstream of or within protein localization to chromatin (primary input Prc1) [mutant phenotype: PMID 18311137]
- Ezh2 acts causally upstream of or within regulation of cell population proliferation [mutant phenotype: PMID 19303854]
- Ezh2 acts causally upstream of or within negative regulation of transcription by RNA polymerase II (input Sfrp1; input Fas) [direct assay: PMID 24105743]
- Ezh2 acts causally upstream of or within regulation of neurogenesis [mutant phenotype: PMID 20798045]
- Ezh2 acts causally upstream of or within negative regulation of G1/S transition of mitotic cell cycle [mutant phenotype: PMID 19303854]
- Ezh2 acts causally upstream of or within negative regulation of epidermal cell differentiation [mutant phenotype: PMID 19303854]
- Ezh2 acts causally upstream of or within negative regulation of striated muscle cell differentiation [direct assay: PMID 15520282]
- Ezh2 acts causally upstream of or within negative regulation of transcription elongation by RNA polymerase II (input Cdkn2a) [mutant phenotype: PMID 19303854]
- Ezh2 acts causally upstream of or within DNA methylation-dependent constitutive heterochromatin formation (input Sfrp1; input Fas) [mutant phenotype: PMID 24105743]
- Ezh2 acts causally upstream of or within regulation of transcription by RNA polymerase II (occurs in skeletal muscle satellite cell) [mutant phenotype: PMID 21498568]
- Ezh2 acts causally upstream of or within response to tetrachloromethane [genetic interaction: PMID 25477280]
- Ezh2 acts causally upstream of or within regulation of protein phosphorylation [mutant phenotype: PMID 19303854]
- Ezh2 acts causally upstream of or within obsolete negative regulation of DNA-binding transcription factor activity (occurs in basal cell of epidermis) [genetic interaction: PMID 25547114]
- Ezh2 acts causally upstream of or within cellular response to hydrogen peroxide [direct assay: PMID 20808772]
- Ezh2 acts causally upstream of or within regulation of gliogenesis [mutant phenotype: PMID 20798045]
- Ezh2 acts causally upstream of or within negative regulation of transcription elongation by RNA polymerase II (input Cdkn2b) [mutant phenotype: PMID 19303854]
- Ezh2 acts causally upstream of or within regulation of gene expression [mutant phenotype: PMID 20798045]
- Ezh2 acts causally upstream of or within cellular response to trichostatin A [mutant phenotype: PMID 24137001]
- Ezh2 acts causally upstream of or within liver regeneration [genetic interaction: PMID 25477280]
- Ezh2 acts causally upstream of or within negative regulation of epidermal cell differentiation (occurs in epidermis) [mutant phenotype: PMID 19303854]
- Ezh2 acts causally upstream of or within cerebellar cortex development (results in development of cerebral cortex) [mutant phenotype: PMID 20798045]
- Ezh2 acts causally upstream of or within cardiac muscle hypertrophy in response to stress [direct assay: PMID 24137001]
- Ezh2 has primary miRNA binding [direct assay: PMID 24137001]
- Ezh2 has protein binding; input Hdac1 [physical interaction: PMID 12900441]
- Ezh2 has protein binding; input Asxl1 [physical interaction: PMID 24216483]
- Ezh2 has protein binding; input Eed [physical interaction: PMID 12900441]
- Ezh2 has protein-lysine N-methyltransferase activity; input Fosl2 [direct assay: PMID 25547114]
- Ezh2 has protein-lysine N-methyltransferase activity [sequence orthology: PMID 19144645]
- Ezh2 has ribonucleoprotein complex binding [direct assay: PMID 21172659]
- Ezh2 has sequence-specific DNA binding [direct assay: PMID 20956546]
Other statements:
- Ezh2 (located in nucleus (part of skin)) [direct assay: PMID 19303854]
- Ezh2 (located in nucleus) [direct assay: PMID 9584197]
- Ezh2 (located in pericentric heterochromatin) [direct assay: PMID 27892467]
- Ezh2 (located in pronucleus) [direct assay: PMID 12900441]
- Ezh2 (part of ESC/E(Z) complex (part of testis)) [direct assay: PMID 31451685]
- Ezh2 (part of ESC/E(Z) complex) [sequence orthology: GO_REF:0000008]